Protein: PAX3/FOXO1
Species: Homo sapiens
Database: PhosphoSitePlus regulatory sites
UniProt: AAC50053

Modified sites with a known effect (2):
- S437 phosphorylation: SPRRRAAsMDNNSKF | function: protein stabilization | PMID 31888889
- S503 phosphorylation: PRTSSNAsTISGRLS | function: protein stabilization | process: cell growth, induced | PMID 25398439
